5-hydroxy-1,4-naphthoquinone,water:oxygen oxidoreductase (3-hydroxylating)
KEGG reaction R04327

[Equation]
2 Juglone + Oxygen <=> 2 3,5-Dihydroxy-1,4-naphthoquinone

[Compounds]
  Oxygen (C00007, O2)
  Juglone (C03840, C10H6O3)
  3,5-Dihydroxy-1,4-naphthoquinone (C04110, C10H6O4)

[Substrate-product pairs]
  Juglone / 3,5-Dihydroxy-1,4-naphthoquinone (RC01129)

[Enzymes]
  juglone 3-hydroxylase (EC 1.17.3.4)

[Cross-references]
  RHEA: 18748
